Reaction: (2E)-nonenoyl-CoA (MNXM1101923) + FADH2 (MNXM1105762) + 2 H(+) (MNXM1) = nonanoyl-CoA (MNXM1104669) + FAD (MNXM1364149)
Mass and charge balanced.

The same reaction in each source database:
- BiGG: Flavin adenine dinucleotide reduced + (2E)-Nonenoyl Coenzyme A = Flavin adenine dinucleotide oxidized + Nonanoyl Coenzyme A
- Rhea: nonanoyl-CoA + FAD + H(+) = (2E)-nonenoyl-CoA + FADH2
- VMH: Flavin adenine dinucleotide oxidized + Nonanoyl-CoA => Flavin adenine dinucleotide reduced + (2E)-Nonenoyl Coenzyme A

Names: Medium-Chain Acyl Coenzyme A Dehydrogenase

Source identifiers: BiGG HMR_3194, Rhea 40839, VMH HMR_3194
MetaNetX MNXR158643
